# Phr regulon

Organism: Methanosarcina acetivorans C2A
Source: RegPrecise 3
Regulator type: Transcription factor
Regulation mode: repressor
Size: 4 genes in 1 operons
Method: comparative genomics reconstruction; positions are relative to the first gene's start codon

Regulated operons:
- phr-vat-hsp20-hsp20. Site: ATTGCTAACTAATGGTTACTAAC at -315 (score 6.2). Genes: phr (MA4576): Heat shock response regulator Phr, ArsR family; vat (MA4575): ATPase, AAA+ family; hsp20 (MA4574): Small heat shock protein 20; hsp20 (MA4573): Small heat shock protein 20.

Biological process: Heat shock response
Regulator family: ArsR
Regulator locus tag: MA4576
Regulog: Phr - Methanosarcinales
